Text mining of the figure suggests these Homo sapiens genes: PRKACA, RAF1, ADCY1, RAP1A, PRKACB, ARAF, PRKACG, GRIA1, GRIA2, GRIA3, GRIA4, ACTB, PPP1CA, GRM1, PRKCB, PRKCG, CAMK4, CREB1, DRD4, DRD1, DRD2

Caption: The schematic model of “Common Pathways Underlying Drug dependence” is an output (FDR p < 0.01) of the Wikipathway functional pathway analysis []. Red background of the genes indicates significant upregulation and green background downregulation of the gene in the dorsomedial thalamus of the AUD subjects. The schema is originally constructed by Li et al. []: glutamate and dopamine neuroactive ligand-receptor interactions trigger long-term potentiation, MAPK and GnRH signaling and gap junction regulation.
Paper: Chronic Alcohol Use Induces Molecular Genetic Changes in the Dorsomedial Thalamus of People with Alcohol-Related Disorders. Andreas-Christian Hade, et al. Brain Sci. 2021 Apr;11(4):435. PMC8066746, F3
Pathway figure: Schematic model of “Common Pathways Underlying Drug dependence” is an output (FDR p < 0.01) of the Wikipathway functional pathway analysis
